SEC14L1 (SEC14-like 1 (S. cerevisiae))
Signalling relations curated in SPIKE. Organism: Homo sapiens.

Upstream: MYC inhibits (-) SEC14L1 by transcription regulation. MYC putative target genes [Zeller 2006, PMID 17093053]